ModelSEED biochemistry: compounds

(+)-sativene (cpd25432): formula C15H24, charge 0, mass 204.0; SMILES C=C1C2CCC3C2[C@@H](C(C)C)CC[C@]13C; InChIKey VOBBUADSYROGAT-SHIHICALSA-N; MetaCyc CPD-8804; reaction: Farnesyldiphosphate <=> PPi + (+)-sativene (rxn25028)
cadalene (cpd25433): formula C15H18, charge 0, mass 198.0; SMILES Cc1ccc2c(C)ccc(C(C)C)c2c1; InChIKey VMOJIHDTVZTGDO-UHFFFAOYSA-N; MetaCyc CPD-8806; reaction: Farnesyldiphosphate => PPi + 6 H+ + cadalene (rxn25036)
gamma-calacorene (cpd25434): formula C15H20, charge 0, mass 200.0; SMILES Cc1ccc2c(c1)C(C(C)C)=CC[C@@H]2C; InChIKey YLIAZCIBLKJTKN-LBPRGKRZSA-N; MetaCyc CPD-8807; reaction: Farnesyldiphosphate => PPi + 4 H+ + gamma-calacorene (rxn25035)
alpha-calacorene (cpd25435): formula C15H20, charge 0, mass 200.0; SMILES CC1=CC[C@@H](C(C)C)c2cc(C)ccc21; InChIKey CUUMXRBKJIDIAY-ZDUSSCGKSA-N; MetaCyc CPD-8808
rotundene (cpd25436): formula C15H24, charge 0, mass 204.0; SMILES CC1=CC2(C)CCC1CC1C(C)CCC12; InChIKey XAAMMPKFMNZIIC-UHFFFAOYSA-N; MetaCyc CPD-8811; reaction: Farnesyldiphosphate <=> PPi + rotundene (rxn25034)
nootkatene (cpd25437): formula C15H22, charge 0, mass 202.0; SMILES C=C(C)[C@@H]1CC=C2C=CC[C@@H](C)[C@]2(C)C1; InChIKey RSKODCFDTXJUBN-NFAWXSAZSA-N; MetaCyc CPD-8813; reaction: Farnesyldiphosphate => PPi + 2 H+ + nootkatene (rxn25032)
2-naphthylamine-1-sulfonate (cpd25438): formula C10H8NO3S, charge -1, mass 223.0; SMILES Nc1ccc2ccccc2c1S(=O)(=O)[O-]; InChIKey GWIAAIUASRVOIA-UHFFFAOYSA-M; MetaCyc CPD-8814
2,6-dihydroxybenzoate (cpd25440): formula C7H5O4, charge -1, mass 154.0; SMILES O=C([O-])c1c(O)cccc1O; InChIKey AKEUNCKRJATALU-UHFFFAOYSA-M; synonyms 6-hydroxysalicylate; gamma-resorcylate; MetaCyc CPD-8816; ChEBI 131450; reaction: H+ + 2,6-dihydroxybenzoate => CO2 + Resorcin (rxn46560)
bathophenanthroline sulfonate (cpd25441): formula C24H14N2O6S2, charge -2, mass 492.0; SMILES O=S(=O)([O-])c1ccc(-c2ccnc3c2ccc2c(-c4cccc(S(=O)(=O)[O-])c4)ccnc23)cc1; InChIKey GTBSSZZGINYBDZ-UHFFFAOYSA-L; MetaCyc CPD-8818
2,2'-bipyridine (cpd25442): formula C10H8N2, charge 0, mass 156.0; SMILES c1ccc(-c2ccccn2)nc1; InChIKey ROFVEXUMMXZLPA-UHFFFAOYSA-N; synonyms 2,2'-bipyridyl; 2,2'-dipyridyl; alpha,alpha'-dipyridyl; MetaCyc CPD-8819
cis-phenanthrene dihydrodiol (cpd25443): formula C14H12O2, charge 0, mass 212.0; SMILES OC1C=Cc2c(ccc3ccccc23)C1O; InChIKey FZOALBNXOKAOEW-UHFFFAOYSA-N; MetaCyc CPD-8821
cis-biphenyl dihydrodiol (cpd25444): formula C12H14O2, charge 0, mass 190.0; SMILES O[C@@H]1CC=CC(c2ccccc2)[C@@H]1O; InChIKey XONDYKPFRMLYJM-SAIIYOCFSA-N; MetaCyc CPD-8822
cis-ethylbenzene dihydrodiol (cpd25445): formula C8H12O2, charge 0, mass 140.0; SMILES CCC1=C[C@H](O)[C@H](O)C=C1; InChIKey SIYDUPATYRMKPW-SFYZADRCSA-N; MetaCyc CPD-8823
cis-toluene dihydrodiol (cpd25446): formula C7H10O2, charge 0, mass 126.0; SMILES CC1=C[C@H](O)[C@H](O)C=C1; InChIKey SKLOKBWVNQVDIL-RQJHMYQMSA-N; MetaCyc CPD-8824
benzene cis-dihydrodiol (cpd25447): formula C6H8O2, charge 0, mass 112.0; SMILES O[C@H]1C=CC=C[C@@H]1O; InChIKey YDRSQRPHLBEPTP-WDSKDSINSA-N; synonyms (1S,2S)-1,2-dihydrobenzene-1,2-diol; (1S,2S)-cyclohexa-3,5-diene-1,2-diol; cis-benzene dihydrodiol; MetaCyc CPD-8825; ChEBI 12855; reaction: NADP + benzene cis-dihydrodiol => NADPH + H+ + Catechol (rxn55816)
D-homocysteine (cpd25448): formula C4H9NO2S, charge 0, mass 135.0; SMILES [NH3+][C@H](CCS)C(=O)[O-]; InChIKey FFFHZYDWPBMWHY-GSVOUGTGSA-N; MetaCyc CPD-8826
5-chloro-4-oxopentanoate (cpd25449): formula C5H6ClO3, charge -1, mass 150.0; SMILES O=C([O-])CCC(=O)CCl; InChIKey NDODXPYZKSROJQ-UHFFFAOYSA-M; MetaCyc CPD-8828
cibacron blue (cpd25450): formula C29H17ClN7O11S3, charge -3, mass 773.0; SMILES Nc1c(S(=O)(=O)[O-])cc(Nc2ccc(Nc3nc(Cl)nc(Nc4ccccc4S(=O)(=O)[O-])n3)c(S(=O)(=O)[O-])c2)c2c1C(=O)c1ccccc1C2=O; InChIKey YKCWQPZFAFZLBI-UHFFFAOYSA-K; synonyms cibacron blue 3GA; cibacron blue F 3GA; MetaCyc CPD-8829
nicotinamide guanine dinucleotide (cpd25451): formula C21H26N7O15P2, charge -1, mass 679.0; SMILES NC(=O)c1ccc[n+]([C@@H]2O[C@H](COP(=O)([O-])OP(=O)([O-])OC[C@H]3O[C@@H](n4cnc5c(=O)[nH]c(N)nc54)[C@H](O)[C@@H]3O)[C@@H](O)[C@H]2O)c1; InChIKey NCFRZZVNRVEQJK-NAJQWHGHSA-M; MetaCyc CPD-8830
todomatuic acid (cpd25456): formula C15H23O3, charge -1, mass 252.0; SMILES CC(C)CC(=O)C[C@@H](C)[C@H]1CC=C(C(=O)[O-])CC1; InChIKey XPXCWUPURKUWHC-NEPJUHHUSA-M; MetaCyc CPD-8836
GA98 (cpd25461): formula C20H27O5, charge -1, mass 364.0; SMILES C=C1C[C@]23C[C@H]1CC[C@H]2[C@]1(CO)C[C@H](O)C[C@@](C)(C=O)[C@H]1[C@@H]3C(=O)[O-]; InChIKey ATMPPYARKPQWNF-OLHXTJCGSA-M; synonyms gibberellin A98; MetaCyc CPD-885; reaction: O2 + 2-Oxoglutarate + 2 H+ + Gibberellin 44 => CO2 + Succinate + GA98 (rxn25198)
DL-beta-hydroxynorvaline (cpd25462): formula C5H11NO3, charge 0, mass 133.0; SMILES CCC(O)C([NH3+])C(=O)[O-]; InChIKey LGVJIYCMHMKTPB-UHFFFAOYSA-N; MetaCyc CPD-8857
DL-threo-3,4-dihydroxyphenylserine (cpd25463): formula C9H11NO5, charge 0, mass 213.0; SMILES [NH3+][C@H](C(=O)[O-])[C@H](O)c1ccc(O)c(O)c1; InChIKey QXWYKJLNLSIPIN-JGVFFNPUSA-N; MetaCyc CPD-8858
propionitrile (cpd25464): formula C3H5N, charge 0, mass 55.0; SMILES CCC#N; InChIKey FVSKHRXBFJPNKK-UHFFFAOYSA-N; MetaCyc CPD-8860; reaction: propanamide <=> H2O + propionitrile (rxn41578)
crotononitrile (cpd25465): formula C4H5N, charge 0, mass 67.0; SMILES C/C=C/C#N; InChIKey NKKMVIVFRUYPLQ-NSCUHMNNSA-N; MetaCyc CPD-8861
valeronitrile (cpd25466): formula C5H9N, charge 0, mass 83.0; SMILES CCCCC#N; InChIKey RFFFKMOABOFIDF-UHFFFAOYSA-N; MetaCyc CPD-8862
4-chlorobutyronitrile (cpd25467): formula C4H6ClN, charge 0, mass 103.0; SMILES N#CCCCCl; InChIKey ZFCFBWSVQWGOJJ-UHFFFAOYSA-N; MetaCyc CPD-8863
glutaronitrile (cpd25468): formula C5H6N2, charge 0, mass 94.0; SMILES N#CCCCC#N; InChIKey ZTOMUSMDRMJOTH-UHFFFAOYSA-N; MetaCyc CPD-8864
n-butylmercuric chloride (cpd25469): formula C4H9ClHg, charge 0, mass 294.0; SMILES CCC[CH2][Hg][Cl]; InChIKey OKPMTXZRMGMMOO-UHFFFAOYSA-M; MetaCyc CPD-8866
sec-butylmercuric bromide (cpd25470): formula C4H9BrHg, charge 0, mass 337.609; SMILES CC[CH](C)[Hg+].[Br-]; InChIKey SCGOAUOZMMKZOV-UHFFFAOYSA-M; MetaCyc CPD-8867
crotonylmercuric bromide (cpd25471): formula C4H5BrHgO, charge 0, mass 351.0; SMILES C/C=C/[C](=O)[Hg][Br]; InChIKey PKFKBDRZNBETFM-UHFFFAOYSA-M; MetaCyc CPD-8868
vinylmercuric bromide (cpd25472): formula C2H3BrHg, charge 0, mass 309.0; SMILES C=[CH][Hg][Br]; InChIKey OQVRDHYBLMZDEQ-UHFFFAOYSA-M; MetaCyc CPD-8869
cis-2-butenylmercuric chloride (cpd25473): formula C4H7ClHg, charge 0, mass 292.0; SMILES C/C=[C](\C)[Hg][Cl]; InChIKey IPICHZZBNWXBTM-UHFFFAOYSA-M; MetaCyc CPD-8870
S-D-mandeloylglutathione (cpd25474): formula C18H22N3O8S, charge -1, mass 441.0; SMILES [NH3+][C@@H](CCC(=O)N[C@@H](CSC(=O)C(O)c1ccccc1)C(=O)NCC(=O)[O-])C(=O)[O-]; InChIKey YUKXYNWSJMQEBV-GYZKLXCISA-M; MetaCyc CPD-8872
acetonylphosphonate (cpd25475): formula C3H6O4P, charge -1, mass 138.0; SMILES CC(=O)CP(=O)([O-])O; InChIKey DVSHXLWNRCEDCW-UHFFFAOYSA-M; MetaCyc CPD-8873
2-oxopropane sulfonate (cpd25476): formula C3H5O4S, charge -1, mass 138.0; SMILES CC(=O)CS(=O)(=O)[O-]; InChIKey ZYKVCFGIFGTEPR-UHFFFAOYSA-M; MetaCyc CPD-8874
5-nitrosalicylaldehyde (cpd25477): formula C7H4NO4, charge -1, mass 167.0; SMILES O=Cc1cc([N+](=O)[O-])ccc1[O-]; InChIKey IHFRMUGEILMHNU-UHFFFAOYSA-M; MetaCyc CPD-8877
2,4-dinitrophenyl propionate (cpd25478): formula C9H8N2O6, charge 0, mass 240.0; SMILES CCC(=O)Oc1ccc([N+](=O)[O-])cc1[N+](=O)[O-]; InChIKey KGLNAPITCOBCCV-UHFFFAOYSA-N; synonyms 2,4-dinitrophenyl propanoate; DNPP; MetaCyc CPD-8878
benzoylacetone (cpd25479): formula C10H10O2, charge 0, mass 162.0; SMILES CC(=O)CC(=O)c1ccccc1; InChIKey CVBUKMMMRLOKQR-UHFFFAOYSA-N; MetaCyc CPD-8880
phenyl acetoacetate (cpd25480): formula C10H10O3, charge 0, mass 178.0; SMILES CC(=O)CC(=O)Oc1ccccc1; InChIKey PFENPVAFZTUOOM-UHFFFAOYSA-N; MetaCyc CPD-8881
3-deoxy-D-galactose (cpd25481): formula C6H12O5, charge 0, mass 166.0; SMILES O=C[C@H](O)C[C@@H](O)[C@H](O)CO; InChIKey KDSPLKNONIUZSZ-HSUXUTPPSA-N; synonyms 3-deoxy-xylo-hexose; MetaCyc CPD-8882
betanidin quinone (cpd25482): formula C18H13N2O8, charge -1, mass 386.0; SMILES O=C([O-])C1=CC(=CC=[N+]2C3=CC(=O)C(=O)C=C3C[C@H]2C(=O)[O-])C[C@@H](C(=O)[O-])[NH2+]1; InChIKey MCTHLMSFLMEBEK-AAEUAGOBSA-M; MetaCyc CPD-8890; reaction: H2O2 + Betanidin => 2 H2O + betanidin quinone (rxn25049)
lyxonate (cpd25483): formula C5H9O6, charge -1, mass 166.0; SMILES O=C([O-])[C@@H](O)[C@@H](O)[C@H](O)CO; InChIKey QXKAIJAYHKCRRA-UZBSEBFBSA-M; synonyms D-lyxonate; D-lyxonic acid; lyxonic acid; MetaCyc CPD-8902
13-[(E)-2-methylcrotonoyl]oxylupanine (cpd25489): formula C20H31N2O3, charge 1, mass 346.0; SMILES C/C=C(\C)C(=O)O[C@@H]1CC[NH+]2CC3CC(CN4C(=O)CCCC34)C2C1; InChIKey UPVPJQNTGLTBPC-VFMSDNQISA-O; synonyms 13alpha-tigloyloxylupanine; MetaCyc CPD-8918; reaction: 13-Hydroxylupinine + Tiglyl-CoA <=> CoA + 13-[(E)-2-methylcrotonoyl]oxylupanine (rxn25076)
chlorosuccinate (cpd25494): formula C4H3ClO4, charge -2, mass 152.0; SMILES O=C([O-])CC(Cl)C(=O)[O-]; InChIKey QEGKXSHUKXMDRW-UHFFFAOYSA-L; MetaCyc CPD-8933
caffeic acid serotonin amide (cpd25495): formula C19H18N2O4, charge 0, mass 338.0; SMILES O=C(/C=C/c1ccc(O)c(O)c1)NCCc1c[nH]c2ccc(O)cc12; InChIKey YXKFALZVRFVXFA-QHHAFSJGSA-N; synonyms caffeoylserotonin; MetaCyc CPD-8934; reaction: Caffeoyl-CoA + Serotonin <=> CoA + H+ + caffeic acid serotonin amide (rxn25094)
ferulic acid serotonin amide (cpd25496): formula C20H20N2O4, charge 0, mass 352.0; SMILES COc1cc(/C=C/C(=O)NCCc2c[nH]c3ccc(O)cc23)ccc1O; InChIKey WGHKJYWENWLOMY-XVNBXDOJSA-N; synonyms feruloylserotonin; MetaCyc CPD-8935; reaction: Feruloyl-CoA + Serotonin <=> CoA + H+ + ferulic acid serotonin amide (rxn25095)
p-coumaric acid serotonin amide (cpd25497): formula C19H18N2O3, charge 0, mass 322.0; SMILES O=C(/C=C/c1ccc(O)cc1)NCCc1c[nH]c2ccc(O)cc12; InChIKey WLZPAFGVOWCVMG-FPYGCLRLSA-N; synonyms (4-coumaroyl)serotonin; p-coumaroylserotonin; MetaCyc CPD-8936; reaction: 4-Coumaroyl-CoA + Serotonin <=> CoA + H+ + p-coumaric acid serotonin amide (rxn25096)
cinnamic acid serotonin amide (cpd25498): formula C19H18N2O2, charge 0, mass 306.0; SMILES O=C(/C=C/c1ccccc1)NCCc1c[nH]c2ccc(O)cc12; InChIKey FRAFXYQJEIADQB-RMKNXTFCSA-N; synonyms cinnamoylserotonin; MetaCyc CPD-8937; reaction: Cinnamoyl-CoA + Serotonin <=> CoA + H+ + cinnamic acid serotonin amide (rxn25097)
cinnamoyltyramine (cpd25501): formula C17H17NO2, charge 0, mass 267.0; SMILES O=C(/C=C/c1ccccc1)NCCc1ccc(O)cc1; InChIKey KGOYCHSKGXJDND-DHZHZOJOSA-N; MetaCyc CPD-8941; reaction: Tyramine + Cinnamoyl-CoA <=> CoA + H+ + cinnamoyltyramine (rxn25098)
sinapoyltyramine (cpd25502): formula C19H21NO5, charge 0, mass 343.0; SMILES COc1cc(/C=C/C(=O)NCCc2ccc(O)cc2)cc(OC)c1O; InChIKey IEDBNTAKVGBZEP-VMPITWQZSA-N; MetaCyc CPD-8942; reaction: Sinapoyl-CoA + Tyramine <=> CoA + H+ + sinapoyltyramine (rxn25099)
p-coumaroyltyramine (cpd25503): formula C17H17NO3, charge 0, mass 283.0; SMILES O=C(/C=C/c1ccc(O)cc1)NCCc1ccc(O)cc1; InChIKey RXGUTQNKCXHALN-BJMVGYQFSA-N; synonyms (4-coumaroyl)tyramine; MetaCyc CPD-8943; reaction: 4-Coumaroyl-CoA + Tyramine <=> CoA + H+ + p-coumaroyltyramine (rxn25100)
6-O-galloylglucose (cpd25505): formula C13H16O10, charge 0, mass 332.0; SMILES O=C(OC[C@H]1O[C@@H](O)[C@H](O)[C@@H](O)[C@@H]1O)c1cc(O)c(O)c(O)c1; InChIKey VGVDLJNNDOFWKT-JEUROIALSA-N; MetaCyc CPD-8948; reaction: 2 1-O,6-O-Digalloyl-beta-D-glucose <=> 1-O,2-O,6-O-Trigalloyl-beta-D-glucose + 6-O-galloylglucose (rxn25103)
O,O-dimethyl phosphorothionate (cpd25515): formula C2H6O3PS, charge -1, mass 142.0; SMILES COP([O-])(=S)OC; InChIKey WWJJVKAEQGGYHJ-UHFFFAOYSA-M; synonyms O,O-dimethylthiophosphate; dimethylthiophosphate; MetaCyc CPD-8974; reaction: H2O + Methylparathion => H+ + PNP + O,O-dimethyl phosphorothionate (rxn25120)
succanimate (cpd25518): formula C4H6NO3, charge -1, mass 117.0; SMILES NC(=O)CCC(=O)[O-]; InChIKey JDVPQXZIJDEHAN-UHFFFAOYSA-M; synonyms succanimic acid; succinamate; succinamic acid; MetaCyc CPD-8979; reaction: H2O + succanimate => NH3 + Succinate (rxn60445)